Adipyl-CoA (cpd09842) in ModelSEED biochemistry

formula C27H39N7O19P3S, charge -5, mass 891.0; SMILES CC(C)(COP(=O)([O-])OP(=O)([O-])OC[C@H]1O[C@@H](n2cnc3c(N)ncnc32)[C@H](O)[C@@H]1OP(=O)([O-])[O-])[C@@H](O)C(=O)NCCC(=O)NCCSC(=O)CCCCC(=O)[O-]; InChIKey SPNAEHGLBRRCGL-BIEWRJSYSA-I

Synonyms: 3'-phosphonatoadenosine 5'-{3-[(3R)-4-{[3-({2-[(3-carboxylatopentanoyl)sulfanyl]ethyl}amino)-3-oxopropyl]amino}-3-hydroxy-2,2-dimethyl-4-oxobutyl] diphosphate}; 5-Carboxypentanoyl-CoA; 5-carboxypentanoyl-CoA; 5-carboxypentanoyl-coenzyme A; adipoyl-CoA; adipoyl-coenzyme A; adipoyl-coenzyme A(5-); hexanedioyl-CoA

KEGG C14143; MetaCyc CPD-25448; ChEBI 76327

Formed in:
- FADH2 + 5-Carboxy-2-pentenoyl-CoA => FAD + Adipyl-CoA (rxn04752, EC 1.3.99.-)
- ATP + CoA + Adipate <=> PPi + AMP + Adipyl-CoA (rxn04753, EC 6.2.1.-)
- CoA + 7-carboxy-3-oxoheptanoyl-coa <=> Acetyl-CoA + Adipyl-CoA (rxn12260)
- ATP + CoA + Adipate => ADP + PPi + AMP + Adipyl-CoA (rxn31721, EC 6.2.1.-)
- CoA + 3-oxooctanedioyl-CoA <=> Acetyl-CoA + Adipyl-CoA (rxn50935)
- FADH2 + trans-2,3-dehydroadipyl-coA => FAD + Adipyl-CoA (rxn57269)
- ATP + CoA + Adipate <=> ADP + Phosphate + Adipyl-CoA (rxn60217)
Consumed in:
- H2O + Adipyl-CoA => CoA + H+ + Adipate (rxn51205)
- Adipyl-CoA + ETF-Oxidized <=> ETF-Reduced + trans-2,3-dehydroadipyl-coA (rxn59405)